EC 3.1.6.6: choline-sulfatase

Reaction catalysed:
- choline sulfate + H2O = choline + sulfate + H(+)
Class: Hydrolases (EC 3.-.-.-) > Acting on ester bonds (EC 3.1.-.-) > Sulfuric ester hydrolases (EC 3.1.6.-)
Rhea reactions: choline sulfate + H2O = choline + sulfate + H(+) (RHEA:20820)
Cofactors recorded on its proteins: Ca(2+) (1)
Pathways recorded on its proteins:
- Amine and polyamine biosynthesis; choline biosynthesis; choline from choline sulfate (1)

Swiss-Prot proteins (1 in 1 organisms):
- Rhizobium meliloti (strain 1021) (Ensifer meliloti) (Sinorhizobium meliloti): betC (O69787)
